Organism: Bacillus subtilis 168
Source: SubtiWiki

Genes in order:
1. adhA (BSU_27010): thiol-dependent aldehyde dehydrogenase, reduction of aldehydes
2. yraA (BSU_27020): glyoxalase III-like enzyme

Activated by: adhR

Operon: adhA to yraA operon
